Ligand: [3H]LTD4
Type: synthetic organic

Targets:
CysLT1 receptor [CYSLTR1] (agonist; pKd 8.0-10.7; human)
CysLT1 receptor [CYSLTR1] (agonist, full agonist; pKd 9.3; human; in U937 cells; PMID 14518564)
CysLT1 receptor [CYSLTR1] (agonist, full agonist; pKd 8.2-10.2; human; Kd1 and Kd2 in COS-7 cells; PMID 10391245, 16306225)
CysLT1 receptor [CYSLTR1] (agonist, full agonist; pKd 8.6-10.6; human; Kd1 and Kd2 in human lung parenchyma; PMID 9547367, 9504401)
CysLT2 receptor [CYSLTR2] (agonist, full agonist; pKd 7.3-9.4; human; Kd1 and Kd-2 in COS-7 cells; PMID 10851239)